Increase risk, microcephaly
Key event 1978, AOP-Wiki

Level of organisation: Individual
Upstream events: Deposition of Energy; decline, neural progenitor cells; Agonism, Retinoic acid receptor; Reduced cortical thickness

Part of:
- Ionizing radiation-induced DNA damage leads to microcephaly via apoptosis and premature cell differentiation (AOP 441, as adverse outcome)
- Retinoic acid receptor agonism during neurodevelopment leading to microcephaly (AOP 523, as adverse outcome)